MNXR132538: type 1 galactoside alpha-(1,2)-fucosyltransferase

Reaction: GDP + Gal-beta1->4(Fuc-alpha1->2)GlcNAc-beta1->3Gal-beta1->4Glc = GDP-L-fucose + Gal-beta1->4GlcNAc-beta1->3Gal-beta1->4Glc
Not balanced or not checked.
Compounds:
- GDP (MNXM1103285; chebi:58189), C10H12N5O11P2, charge -3, SMILES NC1=NC2=C(N=CN2[C@@H]2O[C@H](COP(=O)([O-])OP(=O)([O-])[O-])[C@@H](O)[C@H]2O)C(=O)N1
- Gal-beta1->4(Fuc-alpha1->2)GlcNAc-beta1->3Gal-beta1->4Glc (MNXM167768; sabiorkM:29728)
- GDP-L-fucose (MNXM1364175; chebi:17009), C16H25N5O15P2, charge 0, SMILES C[C@@H]1OC(OP(=O)(O)OP(=O)(O)OC[C@H]2O[C@@H](N3C=NC4=C3N=C(N)NC4=O)[C@H](O)[C@@H]2O)[C@@H](O)[C@H](O)[C@@H]1O
- Gal-beta1->4GlcNAc-beta1->3Gal-beta1->4Glc (MNXM167771; sabiorkM:29729)
EC numbers: 2.4.1.69 (type 1 galactoside alpha-(1,2)-fucosyltransferase)

The same reaction in each source database:
- SABIO-RK 14009: GDP-L-fucose + Gal-beta1->4GlcNAc-beta1->3Gal-beta1->4Glc = GDP + Gal-beta1->4(Fuc-alpha1->2)GlcNAc-beta1->3Gal-beta1->4Glc
